STAT1: pathway-derived functional interactions
Reactome functional interaction network. Organism: Homo sapiens.

- STAT1 acts on [activation, catalysis, expression control, inhibition, same complex, shared input] IL6ST.
- STAT1 acts on [activation, catalysis, inhibition, same complex, shared input] IL6R, JAK2, LYN.
- STAT1 acts on [activation, expression control] MAPK1.
- STAT1 acts on [activation, shared input] TRAF2.
- STAT1 acts on [activation] FADD.
- STAT1 acts on [catalysis, inhibition, same complex, shared input] CSF3, CSF3R, HCK, SYK.
- STAT1 acts on [catalysis] AKT1, AKT2, AKT3, PRKCE, PRKCG, PRKCI, PRKCQ, PRKD1, PRKD2, PRKD3.
- STAT1 acts on [expression control, same complex, same reaction, shared input] TNFRSF1A.
- STAT1 acts on [expression control, same complex, shared input] CSF1, IRF9, PLCG2, STAT3.
- STAT1 acts on [expression control, same reaction] ADAR, HSPA1B.
- STAT1 acts on [expression control] A2M, ABL1, ADGRE1, AGRN, AIM2, B3GAT3, BAK1, BATF2, BAZ2A, BCL2, BCL6, BCR, BRCA1, BST2, C3, CCL2, CCR5, CD53, CD70, CDC7, CIITA, CISH, CLIC2, CREBRF, CRKL, CYP19A1, CYP1B1, DDX60, DDX60L, DENND4A, DHX58, DTX3L, EDN1, ELF3, EPG5, FANK1, FCGR1A, FCGR3A, FOS, GNG11, GPR132, HDAC7, HERC6, HIRA, HLA-E, ICAM1, ID1, IFI16, IFI27, IFI6, IFIT1, IFIT3, IFIT5, IFITM1, IFITM2, IFITM3, IPO8, IRF4, IRF8, JUN, LGALS3BP, LY6E, MAGEC2, MED15, MED16, MET, MUC1, MX1, MYO10, NLRC5, NMI, NOP53, NOS2, NR1H2, NUPR1, OAS1, OAS2, OAS3, P2RX6, PARP9, PI4KA, PIM1, PLSCR1, PMF1, PML, PNPT1, POLR3A, PPM1F, PRAME, PRF1, PRKACA, PRMT1, PSMB8, PSMB9, PTGFR, RANBP1, RAP1A, REG1A, RIGI, RNMT, RPS9, RSAD2, RUNX1, SBNO2, SDF2L1, SECTM1, SLC35F6, SSR1, TAP1, THAP7, THBS1, TIMP1, TIMP3, TOP1, TP53, TRIM21, TRIM34, TXNIP, TYMP, UBE2L3, VIP, VRK3, WARS1, ZC3HAV1, ZNF223, ZNF280A, ZNF280D, ZNF302, ZNF395, ZNF473, ZNF595, ZNF718.
- STAT1 acts on and is acted on by [activation, catalysis, same reaction] MAPK3.
- STAT1 acts on and is acted on by [activation, expression control, same complex, shared input] EBI3, IFNG.
- STAT1 acts on and is acted on by [activation, expression control] CXCR4, EGFR, IL2RA, THPO.
- STAT1 acts on and is acted on by [catalysis, expression control, same complex, shared input] ISG15, STAT2.
- STAT1 acts on and is acted on by [catalysis, expression control, shared input] UBE2L6.
- STAT1 acts on and is inhibited (-) by [expression control, inhibition] SOCS3.
- STAT1 inhibits (-) and is acted on by [activation, catalysis, inhibition, same complex, shared input] IFNA1, IFNAR2, IFNB1.
- STAT1 inhibits (-) and is acted on by [activation, inhibition] ILF3, PRKRA, TGFB1.
- STAT1 inhibits (-) and is acted on by [catalysis, inhibition, same complex, shared input] IFNA10, IFNA14, IFNA16, IFNA17, IFNA2, IFNA21, IFNA4, IFNA5, IFNA6, IFNA7, IFNA8, IFNAR1.
- STAT1 is acted on by [activation, catalysis, same complex, shared input] JAK3, PTPN2.
- STAT1 is acted on by [activation, catalysis] CAMK2A, CAMK2B, CAMK2D, CAMK2G, PRKCD.
- STAT1 is acted on by [activation, expression control, inhibition] IRF1.
- STAT1 is acted on by [activation, same complex, same reaction, shared input] CREBBP.
- STAT1 is acted on by [activation, same complex, shared input] EIF2AK2, IFNGR1, IL12A, IL12RB2, IL27, IL27RA, IL2RG, LCK, PDGFB, PDGFRA, PDGFRB.
- STAT1 is acted on by [activation] CALM3, CSF2, CSF2RA, CSF2RB, CXCL12, EGF, EIF2A, EPO, EPOR, IKBKE, IL10RA, IL12B, IL12RB1, IL2, IL22, IL23A, IL23R, IL2RB, MAPK11, MAPK14, MPL, SDC2.
- STAT1 is acted on by [catalysis, same complex, same reaction, shared input] PTPN11.
- STAT1 is acted on by [catalysis, same reaction] PTPN6.
- STAT1 is acted on by [catalysis, shared input] ARIH1, HERC5.
- STAT1 is acted on by [catalysis] CEP43, MAPK10, MAPK15, MAPK6, MAPK7, MAPK8, MAPK9, USP18.
- STAT1 is acted on by [expression control, same complex, shared input] EP300.
- STAT1 is acted on by [expression control] EGR1, JUND, MAX, NFKB1, POU2F2, SIN3A, TAF1.
- STAT1 is functionally linked, without direction, to [activation, catalysis, inhibition, same complex, shared input] IL6, JAK1, TYK2.
- STAT1 is functionally linked, without direction, to [activation, inhibition] LMO4.
- STAT1 is functionally linked, without direction, to [same complex, same reaction, shared input] MAML1, MAML2, MAML3, NOTCH3, RBPJ, RUNX2, TNF, TRADD.
- STAT1 is functionally linked, without direction, to [same complex, shared input] CBL, CSF1R, ERBB2, ERBB4, FYN, GAB1, GAB2, GAB3, GH1, GH2, GHR, GRAP2, GRB2, IFNGR2, IFNL1, IFNLR1, IL10RB, IL13, IL13RA1, IL20RA, IL20RB, IL21, IL21R, IL24, IL26, IL34, IL4R, IL9, IL9R, INPP5D, INPPL1, KIT, KITLG, KPNA1, KPNB1, PDGFA, PIAS1, PIAS4, PIK3CA, PIK3CB, PIK3CD, PIK3R1, PLCG1, RASA1, RASAL2, SHC1, SHC3, SOS1, SOS2, SRC, ST13, STAT4, SUMO1, THOC5, YES1.
- STAT1 is functionally linked, without direction, to [same reaction] CENPS, CENPX, DNAJC3, DUS2, FAAP100, FAAP20, FAAP24, FANCA, FANCB, FANCC, FANCE, FANCF, FANCG, FANCL, FANCM, HSPA8, MAP2K1, NCK1, NPM1, NR3C1, SPHK1, TARBP2.
- STAT1 is functionally linked, without direction, to [shared input] RIPK1.
- STAT1 is inhibited by (-) [inhibition] CYLD, SOCS1.